plastoquinol-9 biosynthesis I (MetaCyc pathway; reactions matched in BKMS-react)

1. 4-hydroxyphenylpyruvate + O2 = homogentisate + CO2
   enzyme: 4-hydroxyphenylpyruvate dioxygenase (EC 1.13.11.27) [Homo sapiens HPD; Mus musculus Hpd; Arabidopsis thaliana HPD]
   note: multi-step reaction; natural substrates, multi-step reaction
   ids: KEGG R02521; MetaCyc 4-HYDROXYPHENYLPYRUVATE-DIOXYGENASE-RXN; SABIO-RK 2446; BRENDA BR37066
2. S-adenosyl-L-methionine + 2-methyl-6-all-trans-nonaprenylbenzene-1,4-diol = S-adenosyl-L-homocysteine + plastoquinol
   enzyme: 2-methyl-6-phytyl-1,4-hydroquinone methyltransferase (EC 2.1.1.295) [Arabidopsis thaliana VTE3]
   note: natural substrates
   ids: MetaCyc RXN-2762; BRENDA BR50940
3. all-trans-nonaprenyl diphosphate + homogentisate = diphosphate + 2-methyl-6-all-trans-nonaprenylbenzene-1,4-diol + CO2
   enzyme: homogentisate solanesyltransferase (EC 2.5.1.117) [Arabidopsis thaliana HST]
   note: natural substrates
   ids: KEGG R08782; MetaCyc RXN-2761; BRENDA BR50960
Gene names in square brackets are Swiss-Prot proteins with that EC number.